Organism: Homo sapiens

Steps (the source gives no order):

1. SUMOylation of TOP1 with SUMO1
Equation: TOP1 + SUMO1:C93-UBE2I => UBE2I + monoSUMO1-K117-TOP1
Location: nucleoplasm
Catalysed by: SUMO1:C93-UBE2I, SUMO transferase activity (active unit: UBE2I)
TOP1 is SUMOylated at lysine-117 with SUMO1 (Mao et al. 2000, Mo et al. 2002, Rallabhandi et al. 2002, Impens et al. 2014). SUMOylation is observed in response to the topoisomerase inhibitor camptothecin and causes nucleolar delocalization of TOP1.
Where:
  SUMO1:C93-UBE2I = complex of SUMO1-C93-UBE2I, UBE2I-G97-SUMO1
  SUMO1-C93-UBE2I: with S-(glycyl)-L-cysteine (Cys-Gly) at 93
  UBE2I-G97-SUMO1: with S-(glycyl)-L-cysteine (Cys-Gly) at 97
  monoSUMO1-K117-TOP1: with sumoylated lysine at 117
References, PMID: 12149243, 11709553, 25114211, 10759568
Follows, from another pathway: Transfer of SUMO1 from E1 to UBE2I (UBC9)

2. RANBP2 SUMOylates TOP2A with SUMO1
Equation: TOP2A + SUMO1:C93-UBE2I => UBE2I + monoSUMO1-K-TOP2A
Location: nucleoplasm
Catalysed by: Nuclear Pore Complex (NPC) [nuclear envelope], SUMO transferase activity (active unit: RANBP2)
RANBP2 of the nuclear pore complex SUMOylates TOP2A with SUMO1 (Dawlaty et al. 2008, Impens et al. 2014). SUMOylated TOP2A is localized to centromeres. As inferred from mouse homologs, SUMOylation of TOP2A by RANBP2 is required for resolution of sister centromeres (Dawlaty et al. 2008).
Where:
  monoSUMO1-K-TOP2A: with sumoylated lysine
  Nuclear Pore Complex (NPC) = complex of 16 NUP210, 32 Nup107-160 complex, 32 Nup62 Complex, 32 Nup93 complex, 16 Tpr, 16 POM121, 32 Nup50, 8 Nup153, 8 AAAS(1-546), 8 Nup214, 48 RAE1, 8 NUP98, 16 Nup188, 8 RANBP2, 16 NUPL2 (NUP42), 32 NDC1, 32 Nup88, 16 SEH1L-2
  Nup107-160 complex = complex of Nup107, SEC13, NUP98-5, Nup37, Nup133, SEH1L-1, Nup85, Nup160, Nup43
  Nup62 Complex = complex of Nup62, Nup54, NUP58
  NUP58 = any of NUP58-1, NUP58-2
  Nup93 complex = complex of Nup93, NUP35, Nup205, Nup155
  POM121 = any of POM121, POM121C
  NUP98 = any of NUP98-4, NUP98-3
References, PMID: 18394993, 25114211
Follows, from another pathway: Transfer of SUMO2 from E1 to UBE2I (UBC9); Transfer of SUMO3 from E1 to UBE2I (UBC9)

3. RANBP2 SUMOylates CDCA8 (Borealin) and PIAS3 SUMOylates AURKB (Aurora-B)
Equation: 2 UBE2I:SUMO2,UBE2I:SUMO3 [nucleoplasm] + CPC [nucleoplasm] => SUMO2,3:CPC [cytosol] + 4 UBE2I [cytosol]
Catalysed by: PIAS3 [nucleoplasm], SUMO transferase activity | RANBP2:RANGAP1-SUMO1:UBE2I:Nuclear Pore Complex (NPC) [nuclear envelope], SUMO transferase activity (active unit: RANBP2)
During early mitosis (before metaphase) RANBP2 in the RANBP2:RANGAP-SUMO:UBC9 complex SUMOylates CDCA8 (Borealin) with SUMO2,3 at unknown lysine residues (Klein et al. 2009, Fernandez-Miranda et al. 2010, Ban et al. 2011, Werner et al. 2012, Hendriks et al. 2014). CDCA8 can also be SUMOylated with SUMO1 but SUMO2,3 is observed to predominate in vivo. At this time PIAS3 also SUMOylates AURKB (Aurora-B) at lysine-202 with SUMO2,3. The SUMOylated complex is observed in the cytosol after the nuclear envelope has broken down. As inferred from mouse, failure to SUMOylate AURKB causes defective centromeric function and abnormal chromosome segregation (Fernandez-Miranda et al. 2010).
Where:
  UBE2I:SUMO2,UBE2I:SUMO3 = any of SUMO2:UBE2I, SUMO3:UBE2I
  SUMO2:UBE2I = complex of UBE2I-G93-SUMO2, SUMO2-C93-UBE2I
  UBE2I-G93-SUMO2: with S-(glycyl)-L-cysteine (Cys-Gly) at 93
  SUMO2-C93-UBE2I: with S-(glycyl)-L-cysteine (Cys-Gly) at 93
  SUMO3:UBE2I = complex of SUMO3-C93-UBE2I, UBE2I-G92-SUMO3
  SUMO3-C93-UBE2I: with S-(glycyl)-L-cysteine (Cys-Gly) at 93
  UBE2I-G92-SUMO3: with S-(glycyl)-L-cysteine (Cys-Gly) at 92
  CPC = complex of BIRC5, CDCA8, INCENP, AURKB
  SUMO2,3:CPC = complex of polySUMO2,3-K202-AURKB, INCENP, BIRC5, polySUMO2,3-CDCA8
  polySUMO2,3-K202-AURKB: with sumoylated lysine at 202
  polySUMO2,3-CDCA8: with sumoylated lysine
  RANBP2:RANGAP1-SUMO1:UBE2I:Nuclear Pore Complex (NPC) = complex of 8 RANBP2:RANGAP1-SUMO1:UBC9, 16 NUP210, Nup62 Complex, Nup107 Complex, 16 Tpr, 8 POM121, 32 Nup50, 8 Nup153, 32 Nup155, 8 AAAS(1-546), 8 Nup214, 48 RAE1, 8 NUP98, 8 Nup188, 16 Nup43, 32 Nup93, 16 NUPL2 (NUP42), 16 NUP85, 16 Nup205, 16 NUP35, 24 NDC1, 32 Nup88, 16 SEH1L-2
  RANBP2:RANGAP1-SUMO1:UBC9 = complex of UBE2I, monoSUMO1-K524-RANGAP1, RANBP2
  monoSUMO1-K524-RANGAP1: with sumoylated lysine at 524
  Nup107 Complex = complex of 8 Nup160, 32 Nup107, 16 Nup37, 16 NUP98-5, 16 Nup133
References, PMID: 21554500, 25218447, 22464730, 18946085, 20663916
Follows, from another pathway: Transfer of SUMO2 from E1 to UBE2I (UBC9); Transfer of SUMO3 from E1 to UBE2I (UBC9)

4. SUMOylation of TOP2B with SUMO1
Equation: TOP2B + SUMO1:C93-UBE2I => UBE2I + monoSUMO1-K-TOP2B
Location: nucleoplasm
Catalysed by: SUMO1:C93-UBE2I, SUMO transferase activity (active unit: UBE2I)
TOP2B is SUMOylated with SUMO1 (Mao et al. 2000, Isik et al. 2003). SUMOylation is observed in response to topoisomerase-mediated DNA damage induced by teniposide.
Where:
  monoSUMO1-K-TOP2B: with sumoylated lysine
References, PMID: 10862613, 12832072
Follows, from another pathway: Transfer of SUMO1 from E1 to UBE2I (UBC9)

5. SUMOylation of AURKA with SUMO1
Equation: AURKA [nucleoplasm] + SUMO1:C93-UBE2I [nucleoplasm] => UBE2I [cytosol] + SUMO1-K258-AURKA [cytosol]
As inferred from mouse homologs, AURKA (Aurora-A) is SUMOylated at lysine-258 with SUMO1. AURKA, SUMO1, and UBE2I (UBC9) colocalize to centrisomes and the mitotic spindle. SUMOylation of AURKA is required for proper localization to the microtubules of the mitotic spindle therefore SUMOylated AURKA is assumed to be located on spindles in the cytosol during metphase.
Where:
  SUMO1-K258-AURKA: with sumoylated lysine at 258
Follows, from another pathway: Transfer of SUMO1 from E1 to UBE2I (UBC9)

6. SUMOylation of PCNA with SUMO1
Equation: PCNA + 3 SUMO1:C93-UBE2I => 3 UBE2I + monoSUMO1-K164,K254,K-PCNA
Location: nucleoplasm
Catalysed by: SUMO1:C93-UBE2I, SUMO transferase activity (active unit: UBE2I)
PCNA is SUMOylated with SUMO1 at lysine-164, lysine-254, and other residues (Papouli et al. 2005, Pfander et al. 2005, Gali et al. 2012, Impens et al. 2014). SUMO1 is predominant in vivo. SUMOylation prevents double strand break formation and recombination if DNA replication stalls at lesions (Gali et al. 2012). This is comparable to the situation in Saccharomyces cerevisiae where sumoylated PCNA recruits the Srs2 helicase to prevent recombination during S phase (Pfander et al. 2005, Papouli et al. 2005). In the yeast PCNA homolog, SUMO at lysine-164 is located on the opposite face of PCNA from the face that interacts with DNA polymerase (Freudenthal et al. 2011).
Where:
  monoSUMO1-K164,K254,K-PCNA: with sumoylated lysine at 164, sumoylated lysine at 254, sumoylated lysine
References, PMID: 15931174, 15989970, 21167178, 22457066, 25114211
Follows, from another pathway: Transfer of SUMO1 from E1 to UBE2I (UBC9)

7. PIAS4 SUMOylates TOP2A with SUMO2,3
Equation: TOP2A + 2 UBE2I:SUMO2,UBE2I:SUMO3 => 2 UBE2I + polySUMO2,3-TOP2A
Location: nucleoplasm
Catalysed by: PIAS4, SUMO transferase activity
PIAS4 SUMOylates TOP2A with SUMO2,3 (Diaz-Martinez et al. 2006, Agostinho et al. 2008, Impens et al. 2014, Tammsalu et al. 2014). SUMOylation is observed in interphase and mitosis in response to inhibitors of topoisomerase. SUMOylated TOP2A is localized to centromeres during mitosis.
Where:
  polySUMO2,3-TOP2A: with sumoylated lysine
References, PMID: 17183683, 25114211, 24782567, 18381449
Follows, from another pathway: Transfer of SUMO2 from E1 to UBE2I (UBC9); Transfer of SUMO3 from E1 to UBE2I (UBC9)

8. SUMOylation of TOP2A with SUMO1
Equation: TOP2A + SUMO1:C93-UBE2I => UBE2I + monoSUMO1-K-TOP2A
Location: nucleoplasm
Catalysed by: SUMO1:C93-UBE2I, SUMO transferase activity (active unit: UBE2I)
TOP2A is SUMOylated with SUMO1 (Mao et al. 2000, Dawlaty et al. 2008, Matafora et al. 2009, Impens et al. 2014). SUMOylation is observed in response to TOP2A-mediated DNA damage induced by teniposide.
References, PMID: 18394993, 25114211, 10862613, 19596686
Follows, from another pathway: Transfer of SUMO1 from E1 to UBE2I (UBC9)

Genes (46): AAAS, AURKA, AURKB, BIRC5, CDCA8, INCENP, NDC1, NUP107, NUP133, NUP153, NUP155, NUP160, NUP188, NUP205, NUP210, NUP214, NUP35, NUP37, NUP42, NUP43, NUP50, NUP54, NUP58, NUP62, NUP85, NUP88, NUP93, NUP98, PCNA, PIAS3, PIAS4, POM121, POM121C, RAE1, RANBP2, RANGAP1, SEC13, SEH1L, SUMO1, SUMO2, SUMO3, TOP1, TOP2A, TOP2B, TPR, UBE2I

Name of the pathway: SUMOylation of DNA replication proteins
Reactome R-HSA-4615885

Part of: SUMO E3 ligases SUMOylate target proteins

The sliding clamp protein PCNA, Aurora-A, Aurora-B, Borealin, and various topoisomerases can be SUMOylated (reviewed in Wan et al. 2012). SUMOylation of PCNA appears to reduce formation of double-strand breaks and inappropriate recombination (reviewed in Watts 2006, Watts 2007, Dieckman et al. 2012, Gazy and Kupiec 2012). SUMOylation of Aurora-A, Aurora-B, and Borealin is necessary for proper chromosome segregation. SUMOylation of topoisomerases is observed in response to damage caused by inhibitors of topoisomerases.
References, PMID: 22732495, 17031663, 22918591, 16368276, 22812528